Regulon: ARO80 regulon
Species: Saccharomyces cerevisiae S288c
Database: YEASTRACT+
Systematic name: YDR421W
Product: Aro80p
Targets: 440 genes: 98 with DNA binding evidence, 356 with expression evidence, 14 with both
Sign: positive means that the factor raises the gene's expression

Chip-on-chip (direct evidence; Harbison 2004, PMID 15343339). Strain S288c. Condition: YPD medium; mid-log phase. Genes bound (17):
HMLALPHA2, HMLALPHA1, YCL065W, BCS1, ARH1, YRA1, RPP2B, ARO80, SPS1, SNO3, SNZ3, YCK1, YHR138C, SPS100, STB6, VIK1, YPL251W

Chip-on-chip (direct evidence; Workman 2006, PMID 16709784). Strain S288c. Genes bound (10):
SDH6, ARO10, COI1, RPP2B, ARO80, SPL2, ARO9, YHR138C, ESBP6, NAF1

RT-PCR - wt vs mutant promoter sequence (direct evidence; Kim 2014, PMID 23836015). Strain S288c. Condition: SC-Leu_Trp_Ura medium. Genes positively regulated (2):
ARO10, ARO9

ChIP-exo (direct evidence; Rossi 2021, PMID 33692541). Strain BY4741. Condition: YPD medium, 25.C. Genes bound (4):
SDH6, ARO10, ARO9, ESBP6

ChIP (direct evidence; PMID 34788829). Strain X2180-1A. Condition: YPD medium. Genes bound (2):
ARO8, ARO9

Chip-on-chip (direct evidence; Lee 2002, PMID 12399584). Strain S288c. Condition: YPD medium; mid-log phase. Genes bound (73):
HMLALPHA2, YCL065W, YCR018C-A, UBX3, RMD1, RAD57, VMS1, PPH3, CSN9, ATC1, PEX5, RTT103, HRQ1, DXO1, VPS74, BCS1, ARH1, ATP17, LSM6, RGA2, ARO10, YRA1, RPP2B, HKR1, ARO80,
TLG1, SPS1, NPR2, SNO3, SNZ3, MCO32, RBG2, LSC2, MUP3, WSS1, YCK1, SPL2, ARO9, YHR138C, SPS100, YHR139C-A, YHR140W, LIN1, REC104, CFD1, RPA34, CCT8, LHS1, STB6, MNR2,
ASK1, SRL2, YAP1, GYL1, MRPL24, RPL36A, PET111, FAR11, SPC98, ESBP6, NAF1, MRP35, DCP2, SWM2, CSS3, RRI2, DNL4, GEP3, YOR218C, VIK1, YPL251W, YBL029W, YCL074W

Chip-on-chip (direct evidence; Harbison 2004, PMID 15343339). Strain S288c. Condition: SC medium; mid-log phase. Genes bound (32):
RRP7, RPL41A, ARF2, ATP17, LSM6, RGA2, ARO10, UTR2, GPA1, HXT1, YHR095W, SPL2, ARO9, YHR139C-A, YHR140W, MHO1, AIM24, ASK1, SFK1, GSP1, PEX12, YMR027W, IPI3, PBR1, ESBP6,
NAF1, RPL7B, PHO85, TRM44, CCL1, ATH1, MIP6

Northern blot - wt vs TF mutant (indirect evidence; Iraqui 1999, PMID 10207060). Strain S288c. Condition: urea and tryptophan. Genes positively regulated (2):
ARO10, ARO9

RT-PCR - wt vs TF mutant (indirect evidence; Chen 2006, PMID 16618799). Strain S288c. Condition: low cell density and aromatic alcohol (tryptophol); cells inoculated in low ammonium dextrose medium for 4 h. Genes positively regulated (2):
ARO10, ARO9

RT-PCR - wt vs TF mutant (indirect evidence; Godard 2007, PMID 17308034). Strain S288c. Condition: Urea as nitrogen source + 1h 5mM tyrosine. Genes positively regulated (3):
ARO80, ARO9, ESBP6

lacZ - wt vs TF mutant (indirect evidence; Staschke 2010, PMID 20233714). Strain EG328-1A. Condition: wt and DELTAaro80 strains containing a pARO9-lacZ reporter plasmid were cultured in synthetic complete medium with amino acids and treated with 3-AT or rapamycin or not treated. Genes positively regulated (1):
ARO9

Microarray analysis - wt vs TF mutant (indirect evidence; Reimand 2010, PMID 20385592). Strain S288c. Condition: YPD medium; mid-log phase. Genes positively regulated (2):
YIR020W-A, YAL042C-A

Microarray analysis - wt vs TF mutant (indirect evidence; Reimand 2010, PMID 20385592). Strain S288c. Condition: YPD medium; mid-log phase. Genes negatively regulated (2):
YML094C-A, ABP140

Northern blot - wt vs TF mutant (indirect evidence; Crisucci 2012, PMID 22252319). Strain S288c. Condition: YPD medium; mid-log phase. Genes negatively regulated (1):
ARG1

RT-PCR - wt vs TF mutant (indirect evidence; Lee 2013, PMID 23651256). Strain S288c. Condition: BY4741 aro80DELTA cells cultured in YPD medium until early exponential phase and then treated with 0.2 microg ml−1 rapamycin (Rap) for 1 h. Genes positively regulated (2):
ARO10, ARO80

RT-PCR - wt vs TF mutant (indirect evidence; Lee 2013, PMID 23651256). Strain S288c. Condition: BY4741 aro80DELTA cells expressing pRS415ADH-Aro80-HA were grown in minimal medium until early log phase and then the medium was changed to YPD. The cells were treated or not with 0.2 microg ml−1 rapamycin for 1 h. Genes positively regulated (1):
ARO9

RT-PCR - wt vs TF mutant (indirect evidence; Lee 2013, PMID 23860270). Strain S288c. Condition: YPD medium 39.C. Genes positively regulated (2):
ARO10, ARO9

RT-PCR - wt vs. TF mutant (indirect evidence; Wang 2020, PMID 33204707). Strain alfa-5. Condition: YPD medium. Genes positively regulated (3):
AGP1, GAT1, GDH1

RT-PCR - wt vs. TF mutant (indirect evidence; Wang 2020, PMID 33204707). Strain alfa-5. Condition: YPD medium. Genes negatively regulated (1):
BAP2

RT-PCR - TF deletion vs TF expression (indirect evidence; PMID 34788829). Strain X2180-1A. Condition: YPD medium. Genes positively regulated (2):
ARO8, ARO9

RT-PCR - TF deletion vs TF GOF expression (indirect evidence; PMID 34788829). Strain X2180-1A. Condition: YPD medium. Genes positively regulated (2):
ARO8, ARO9

RT-PCR - wt vs TF mutant (indirect evidence; PMID 35536034). Strain ST44. Condition: YNB medium with 12.5 g/L phenylalanine as sole nitrogen source. Genes positively regulated (2):
ARO8, ARO9

RT-PCR - wt vs TF mutant (indirect evidence; PMID 38848691). Strain BY4742. Condition: YPD medium. Genes positively regulated (1):
ARO10

RT-PCR - wt vs TF mutant (indirect evidence; PMID 38848691). Strain BY4742. Condition: YPD medium + IAA (to induce eIF4E degradation). Genes positively regulated (1):
ARO10

RT-PCR - wt vs TF mutant (indirect evidence; PMID 39326682). Strain S288c. Condition: YPD medium. Genes positively regulated (1):
MCK1

Microarray analysis - WT vs TF Deletion (indirect evidence; Reimand 2010, PMID 20385592). Strain BY4741; S288C; R1158. Condition: Standard YPD conditions Dataset ewxtracted from The Longhorn Array Database (LAD). Transcription factor gene deletion. Genes negatively regulated (199):
TIM12, YBR116C, YSY6, SEC66, ERV15, GPX2, RIB5, MIC12, MRPL37, FYV5, SPB1, BUD3, CWH36, RIM1, TAH1, AHC2, HMRA1, YCR097W-A, RPL35A, RPL41A, RPL35B, RPL41B, RPP1A, RPL31A, RPS29B,
EMC10, PHM6, TIM11, FRQ1, ATP17, LSM6, RPS17B, MFA1, RPL37B, MNN1, SBH2, RPS26B, LSM5, STE2, BUD27, ULI1, RPL29, MMS2, RPB9, AGA2, RPL24A, LEU1, TFG2, PRP18, POP6,
RPL26B, ACB1, SPT4, YGR064W, YGR114C, YGR115C, RPS23A, RPL24B, PXR1, TIM10, RPL27A, RPS27B, CUP1-1, CUP1-2, NOP10, SPL2, RPL42B, RPC10, BAT1, RRT14, SDS3, RPS24B, EMC5, FAF1, SNL1,
BAR1, URM1, DJP1, RPA12, RPL43B, TIM8, URA1, STE6, EBP2, ELF1, RPS27A, OAC1, TOA2, BYE1, MRP17, RPS21A, EMC6, SNF7, TRX1, FCF2, RPL22A, BUD28, SND2, FYV7, LCL2,
SMD3, RPL37A, TOP3, TMA7, RPS30A, SEC72, RPS25B, GAS2, RPL26A, DIC1, YLR349W, RPS29A, DUS4, URA4, RPN13, YML108W, ATP18, SPC2, MRPL39, UBC7, IOC4, TVP18, SDD2, CTF13, RPL36A,
RPS10B, TIF11, MRPL33, KRI1, ATX1, GIS2, SUI1, RPL42A, YNL150W, PGA2, LSM7, YNL146W, NOP15, TOM7, HHF2, RSM19, NOP8, RIB4, GAS4, RPL25, MDH2, ZEO1, ATP19, NUF2, TSR3,
HSP10, SFM1, TOM6, BUD21, OST2, RPS30B, TOA1, RPB10, YOR225W, ISU2, RPL33B, DFR1, PUS7, TMA16, CDC31, RBL2, CAF20, YOR277C, RDL1, RRP36, RRG7, YOR345C, SNX3, ATP15, YAR1,
SUI3, CHP1, TYW1, RTC6, DAP1, NOP53, YPL142C, YPL044C, NOP4, AIM45, ATP20, RPL43A, YPR050C, FCY1, POP5, MRP21, YBL062W, FUI1, YBL028C, LSM2, POP8, HHF1, YBR053C, ALG14

Microarray analysis - WT vs TF Deletion (indirect evidence; Reimand 2010, PMID 20385592). Strain BY4741; S288C; R1158. Condition: Standard YPD conditions Dataset ewxtracted from The Longhorn Array Database (LAD). Transcription factor gene deletion. Genes positively regulated (144):
VID24, TEF2, ADH5, SSE2, PGI1, HMLALPHA1, YCL065W, FUS1, LEU2, PGK1, YCR013C, MATALPHA1, RRT12, SOL2, COS7, YDL211C, GLE1, SRF1, YDL114W, PHO2, YDL026W, HEM13, BAP3, PPH3, SED1,
GIS1, TMS1, SWF1, HSP42, NUP42, ARO10, ARO80, SAM2, YDR541C, PRB1, URA3, PMI40, PDA1, TUB2, YFL032W, SAD1, FAR7, KEX1, YGL114W, MF(ALPHA)2, MPS2, ERG4, EAT1, YGR025W, TWF1,
SHY1, CBF2, CYS4, TYS1, TDH3, ZPR1, ENO1, SCW4, ZUO1, DFP4, MUP3, AIM17, THR1, SLT2, CTM1, EPT1, DSE2, ENO2, ERG9, SUC2, RRD1, SDP1, YIL012W, YJL206C, YAK1,
YJL135W, SAG1, TDH2, CAL4, YJR020W, TDA4, BAT2, SDS22, STE3, YKL177W, PIR1, PIR3, AVT3, RMA1, PRR1, TEF4, IXR1, PRY2, UTH1, MSA2, PSR1, AFB1, YLR041W, GAA1, YLR302C,
MET17, YLR339C, RPP0, YLR374C, CMP2, ISF1, MRPS8, ADH2, ERR3, RIM21, ERG24, PRM1, PUB1, AGA1, ADH1, AKR2, LPX1, MCT1, HES1, PYK2, MEK1, ERR1, ERR2, YPL247C, MF(ALPHA)1,
RLM1, CMR3, KRE6, FLC2, CDC19, FUN26, SYN8, CYS3, IPP1, CDS1, RPL4A, TIP1, SIP4, TDH1, LYS20, YIL171W, YIL082W-A, LYS21, YAL069W
